Main pathways causing hyperglycemia include the polyol pathway, hexosamine pathway, PKC activation, and formation of AGEs, etc
Recent advances and prospects of nanoparticle-based drug delivery for diabetic ocular complications. Siqi Wang, et al. Theranostics. 2025;15(8). PMC11905120, F2

The main pathways causing hyperglycemia include the polyol pathway, hexosamine pathway, PKC activation, and formation of AGEs, etc. Created with BioRender.com. (http://biorender.com)

Candidate Homo sapiens genes, from OCR of the figure and alias matching: DECR1, OGT, EOGT, POMGNT1, POMGNT2, BPIFA4P, GAPDH, GAPDHP44, CYBA, CYBB, DUOX1, DUOX2, NCF1, NCF2, NCF4, NOX1, NOX3, NOX4, NOX5, RAC1, NOS3, ENO4, VEGFA, VEGFB, VEGFC, VEGFD, PGF, PRRT2, PRKCA, PRKCB, PRKCD, PRKCE, PRKCG, PRKCH, PRKCI, PRKCQ, PRKCZ, PRKD3, AGER, MOK
